Kinetic measurements of one enzymatic reaction
Arabidopsis thaliana: dimethylpropiothetin dethiomethylase (EC 4.4.1.3), At3g57050 (P53780). Source: Purification and properties of cystathionine beta-lyase from Arabidopsis thaliana overexpressed in Escherichia coli (PMID 8973544).
  - forward direction; tissue leaf; cofactor Pyridoxal phosphate; rate law Michaelis-Menten; recombinant; pH 8.5, 30 °C; Vmax 0.000865 katal g^-1, Km(L-Cystathionine) 0.00022 M, concentration(L-Cystathionine) 0 to 0.03 M
  - forward direction; tissue leaf; inhibited by N-Ethylmaleimide; cofactor Pyridoxal phosphate
  - forward direction; tissue leaf; inhibited by Iodoacetamide; cofactor Pyridoxal phosphate
  - forward direction; tissue leaf; inhibited by Aminoethoxyvinylglycine; cofactor Pyridoxal phosphate; rate law Inhibition; recombinant; pH 8.5, 30 °C; Ki(Aminoethoxyvinylglycine) 0.00016 M, rate const. 0.0017 s^-1, concentration(unknown compound) 2.2e-09 M, concentration(L-Cystathionine) 0 to 0.03 M, concentration(Aminoethoxyvinylglycine) 0 to 0.0004 M, Kd(Aminoethoxyvinylglycine) 0.000235 M
Bacillus sp.: dimethylpropiothetin dethiomethylase (EC 4.4.1.3). Source: Thermostable S-alkylcysteine alpha, beta-lyase from a thermophile: purification and properties (PMID 1368609).
  - forward direction; cofactor Pyridoxal phosphate; pH 9.5, 50 °C; Km(L-Cystathionine) 0.0086 M, Vmax 0.01033 mol s^-1 g^-1, Vmax/Km(L-Homocysteine) 1.2 l g^-1 s^-1, concentration(L-Cystathionine) 0 to 0.04 M, concentration(Pyridoxal phosphate) 1e-05 M
Escherichia coli: dimethylpropiothetin dethiomethylase (EC 4.4.1.3), metB (P00935). Source: Escherichia coli cystathionine gamma-synthase does not obey ping-pong kinetics. Novel continuous assays for the elimination and substitution reactions (PMID 14503880).
  - forward direction; concentration(Enzyme) 8.4e-07 M, kcat/Km(L-Cystathionine) 1.3e+05 M^-1 s^-1
Lactobacillus delbrueckii subsp. bulgaricus: dimethylpropiothetin dethiomethylase (EC 4.4.1.3), patC (Q8KVU4). Source: Isolation of the patC gene encoding the cystathionine beta-lyase of Lactobacillus delbrueckii subsp. bulgaricus and molecular analysis of inter-strain variability in enzyme biosynthesis (PMID 12101291).
  - forward direction; cofactor Pyridoxal phosphate; rate law Michaelis-Menten; recombinant; pH 8, 37 °C; Km(L-Cystathionine) 0.00513 ± 0.00042 M, concentration(L-Cystathionine) 0.0005 to 0.004 M, concentration(Pyridoxal phosphate) 0.0001 M, Vmax 0.0002195 ± 1.683e-05 mol s^-1 g^-1
Pelagibacter ubique: cysteine-S-conjugate beta-lyase (EC 4.4.1.13), metC (Q4FME3). Source: Primordial-like enzymes from bacteria with reduced genomes (PMID 28640457).
  - forward direction; cofactor Pyridoxal phosphate; rate law Michaelis-Menten; recombinant; 37 °C; Km(L-Cystathionine) 0.0021 ± 0.0005 M, concentration(unknown compound) 5e-06 M, kcat/Km(L-Cystathionine) 470 M^-1 s^-1, concentration(Pyridoxal phosphate) 1e-05 M, concentration(L-Cystathionine) 0 to 0.005 M, kcat 1 ± 0.1 s^-1
Streptococcus anginosus: dimethylpropiothetin dethiomethylase (EC 4.4.1.3), lcd (Q8L0M8). Source: Differences in the betaC-S lyase activities of viridans group streptococci (PMID 12480520).
  - forward direction; rate law Michaelis-Menten; recombinant; pH 7.6, 37 °C; concentration(unknown compound) 1.66e-06 mg/ml, concentration(L-Cystathionine) 0 to 0.015 M, Vmax 0.0006683 mol s^-1 g^-1, Km(L-Cystathionine) 0.0111 M
Streptococcus gordonii: dimethylpropiothetin dethiomethylase (EC 4.4.1.3), lcd (Q8G9F6). Source: Differences in the betaC-S lyase activities of viridans group streptococci (PMID 12480520).
  - forward direction; rate law Michaelis-Menten; recombinant; pH 7.6, 37 °C; concentration(L-Cystathionine) 0 to 0.015 M, Vmax 0.0004483 mol s^-1 g^-1, concentration(unknown compound) 1.66e-06 mg/ml, Km(L-Cystathionine) 0.0087 M
Streptococcus mutans: dimethylpropiothetin dethiomethylase (EC 4.4.1.3). Source: Differences in the betaC-S lyase activities of viridans group streptococci (PMID 12480520).
  - forward direction; rate law Michaelis-Menten; recombinant; pH 7.6, 37 °C; concentration(L-Cystathionine) 0 to 0.015 M, Km(L-Cystathionine) 0.0118 M, concentration(unknown compound) 1.66e-06 mg/ml, Vmax 0.0009067 mol s^-1 g^-1
Streptococcus oralis: dimethylpropiothetin dethiomethylase (EC 4.4.1.3), lcd (Q8G9F7). Source: Differences in the betaC-S lyase activities of viridans group streptococci (PMID 12480520).
  - forward direction; rate law Michaelis-Menten; recombinant; pH 7.6, 37 °C; concentration(unknown compound) 1.66e-06 mg/ml, Vmax 0.00071 mol s^-1 g^-1, concentration(L-Cystathionine) 0 to 0.015 M, Km(L-Cystathionine) 0.0112 M
Streptococcus salivarius: dimethylpropiothetin dethiomethylase (EC 4.4.1.3), lcd (Q8G9F8). Source: Differences in the betaC-S lyase activities of viridans group streptococci (PMID 12480520).
  - forward direction; rate law Michaelis-Menten; recombinant; pH 7.6, 37 °C; concentration(unknown compound) 1.66e-06 mg/ml, Vmax 0.001707 mol s^-1 g^-1, Km(L-Cystathionine) 0.0255 M, concentration(L-Cystathionine) 0 to 0.015 M
Streptococcus sobrinus: dimethylpropiothetin dethiomethylase (EC 4.4.1.3), lcd (Q8G9F5). Source: Differences in the betaC-S lyase activities of viridans group streptococci (PMID 12480520).
  - forward direction; rate law Michaelis-Menten; recombinant; pH 7.6, 37 °C; Km(L-Cystathionine) 0.0106 M, concentration(L-Cystathionine) 0 to 0.015 M, Vmax 0.0005633 mol s^-1 g^-1, concentration(unknown compound) 1.66e-06 mg/ml
Synechocystis sp.: dimethylpropiothetin dethiomethylase (EC 4.4.1.3), Q9ZHG9. Source: Evidence for cysteine persulfide as reaction product of L-Cyst(e)ine C-S-lyase (C-DES) from Synechocystis. Analyses using cystine analogues and recombinant C-DES (PMID 9867829).
  - forward direction; rate law Michaelis-Menten; recombinant; pH 7.3, 30 °C; kcat 7 s^-1, Km(L-Cystathionine) 0.0012 M, kcat/Km(L-Cystathionine) 6000 M^-1 s^-1, concentration(unknown compound) 0.003 to 0.02 mg/ml
Thermotoga maritima: cysteine-S-conjugate beta-lyase (EC 4.4.1.13), aar (Q9X0Z7). Source: Primordial-like enzymes from bacteria with reduced genomes (PMID 28640457).
  - forward direction; cofactor Pyridoxal phosphate; rate law Michaelis-Menten; recombinant; 37 °C; concentration(unknown compound) 5e-06 M, concentration(Pyridoxal phosphate) 1e-05 M, Km(L-Cystathionine) 0.0004 ± 6e-05 M, kcat 2.3 ± 0.1 s^-1, kcat/Km(L-Cystathionine) 5800 M^-1 s^-1, concentration(L-Cystathionine) 0 to 0.005 M
  - forward direction; cofactor Pyridoxal phosphate; rate law Michaelis-Menten; recombinant; 37 °C; concentration(Pyridoxal phosphate) 1e-05 M, kcat/Km(L-Cystathionine) 4700 M^-1 s^-1, kcat 3.3 ± 0.3 s^-1, concentration(unknown compound) 5e-06 M, concentration(L-Cystathionine) 0 to 0.005 M, Km(L-Cystathionine) 0.0007 ± 0.00017 M
  - forward direction; cofactor Pyridoxal phosphate; rate law Michaelis-Menten; recombinant; 70 °C; kcat 9.2 ± 0.9 s^-1, kcat/Km(L-Cystathionine) 7300 M^-1 s^-1, Km(L-Cystathionine) 0.0013 ± 0.0003 M, concentration(L-Cystathionine) 0 to 0.005 M, concentration(Pyridoxal phosphate) 1e-05 M, concentration(unknown compound) 5e-06 M
Wolbachia pipientis: cysteine-S-conjugate beta-lyase (EC 4.4.1.13), aar (Q73GL9). Source: Primordial-like enzymes from bacteria with reduced genomes (PMID 28640457).
  - forward direction; cofactor Pyridoxal phosphate; rate law Michaelis-Menten; recombinant; 37 °C; concentration(unknown compound) 5e-06 M, kcat/Km(L-Cystathionine) 60 M^-1 s^-1, concentration(L-Cystathionine) 0 to 0.005 M, kcat 0.0011 ± 0.0002 s^-1, Km(L-Cystathionine) 2e-05 ± 2e-05 M, concentration(Pyridoxal phosphate) 1e-05 M

Reaction: H2O + L-Cystathionine <-> Pyruvate + NH3 + L-Homocysteine (SABIO-RK)
Pathways: Biosynthesis of amino acids; Biosynthesis of secondary metabolites; Cysteine and methionine metabolism; Metabolic pathways; Sulfur metabolism
KEGG Reaction: R01286
MetaNetX Reaction: MNXR96469
Rhea Reaction: 13965
MetaCyc Reaction: CYSTATHIONINE-BETA-LYASE-RXN